# The Betaine/Carnitine/Choline Transporter (BCCT) Family (TC 2.A.15)

Transporter Classification Database family. Class 2: Electrochemical Potential-driven Transporters; subclass 2.A: Porters (uniporters, symporters, antiporters). Superfamily: APC Superfamily.

Proteins of the BCCT family are found in Gram-negative and Gram-positive bacteria and archaea. Their common functional feature is that they all transport molecules with a quaternary ammonium group [R-N (CH3)3]. The BCCT family proteins vary in length between 481 and 706 amino acyl residues and possess 12 putative transmembrane α-helical spanners (TMSs). The x-ray structures (see next paragraph) reveal two 5 TMS repeats with the total number of TMSs being 10. These porters catalyze bidirectional uniport or are energized by pmf-driven or smf-driven proton or sodium ion symport, respectively, or else by substrate:substrate antiport. Some of these permeases exhibit osmosensory and osmoregulatory properties inherent to their polypeptide chains. The BCCT family has been reviewed (Ziegler et al. 2010).

Schulze et al. (2010) reported the structures of the sodium-independent carnitine/butyrobetaine antiporter CaiT from Proteus mirabilis (PmCaiT) at 2.3 Å and from E. coli (EcCaiT) at 3.5 Å resolution. Most members of the BCCT family are Na+- or H+-dependent, whereas EcCaiT is Na+- and H+-independent. The three-dimensional architecture of CaiT resembles that of the Na+-dependent transporters LeuT and BetP, but in CaiT, a methionine sulphur takes the place of the Na+ to coordinate the substrate in the central transport site, accounting for Na+ independence. Both CaiT structures show the fully open, inward-facing conformation, and thus complete the set of functional states that describe the alternating access mechanism. EcCaiT contains two bound butyrobetaine substrate molecules, one in the central transport site, the other in an extracellular binding pocket. In the structure of PmCaiT, a tryptophan side chain occupies the transport site, and access to the extracellular site is blocked. Binding of both substrates to CaiT reconstituted into proteoliposomes is cooperative, with Hill coefficients of up to 1.7, indicating that the extracellular site is regulatory. Schulze et al. (2010) proposed a mechanism whereby the occupied regulatory site increases the binding affinity of the transport site and initiates substrate translocation.

Most secondary-active transporters transport their substrates using an electrochemical ion gradient, but the carnitine transporter (CaiT) is an ion-independent, l-carnitine/gamma-butyrobetaine antiporter. Crystal structures of CaiT from E. coli and Proteus mirabilis revealed the inverted five-transmembrane-helix repeat similar to that in the amino acid/Na+ symporter, LeuT. Kalayil et al.(2013) showed that mutations of arginine 262 (R262) made CaiT Na+-dependent with increased transport activity in the presence of a membrane potential, in agreement with substrate/Na+ cotransport. R262 also plays a role in substrate binding by stabilizing the partly unwound TM1' helix.

Modeling CaiT from P. mirabilis in the outward-open and closed states on the corresponding structures of the related symporter BetP revealed alternating orientations of the buried R262 side chain, which mimic sodium binding and unbinding in the Na+-coupled substrate symporters. A similar mechanism may be operative in other Na+/H+-independent transporters, in which a positively

charged amino acid replaces the cotransported cation. The oscillation of the R262 side chain in CaiT indicates how a positive charge triggers the change between outward-open and inward-open conformations (Kalayil et al., 2013).

The generalized transport reactions catalyzed by members of the BCCT family are:

Substrate (out) + nH+ (out) → Substrate (in) + nH+ (in)

Substrate (out) + Na+ (out) → Substrate (in) + Na+ (in)

Substrate1 (out) + Substrate2 (in) → Substrate1 (in) + Substrate2 (out)

Substrate (out) ⇌ Substrate (in)

Substrate = a quaternary amine